Pathway figure: Suggested mechanistic pathway of different flavonoids in the activation of non-shivering thermogenesis in BAT and WAT
Paper: Flavonoids, Potential Bioactive Compounds, and Non-Shivering Thermogenesis. Hye Won Kang, et al. Nutrients. 2018 Sep;10(9):1168. PMC6164844, F2
Automatic matches of the figure's words to Homo sapiens gene names (unchecked): SIRT1, PRDM16, UCP1, CPT1A
Automatic matches of the figure's words to Mus musculus gene names (unchecked): Sirt1, ac, Tag, Prdm16, Ucp1, Cpt1a

Caption: Suggested mechanistic pathway of different flavonoids in the activation of non-shivering thermogenesis in BAT and WAT. AC; adenylyl cyclase, AMPK; AMP-activated protein kinase, ATP; adenosine triphosphate, β-AR; beta-adrenergic receptor, cAMP; cyclic AMP, C/EBPβ; CCAAT/enhancer-binding protein beta CPT1α; carnitine palmitoyltransferase 1 alpha, HSL; hormone sensitive lipase, PGC1α; peroxisome proliferator-activated receptor gamma coactivator 1 alpha, PKA; protein kinase A, PRDM16; positive regulatory domain containing 16, p38 MAPK; p38 mitogen-activated protein kinase, SIRT1; silent mating type information regulation 2 homolog 1, TAG; triacylglycerol, UCP1; uncoupling protein 1, WNT; wingless type.
